Curated chemical-gene interactions, Comparative Toxicogenomics Database (part 11 of 16)
Organism: Mus musculus

- [2,4,4'-trichlorobiphenyl co-treated with the compound co-treated with 2,4,5,2',5'-pentachlorobiphenyl co-treated with 2,2',3',4,4',5-hexachlorobiphenyl co-treated with 2,4,5,2',4',5'-hexachlorobiphenyl co-treated with PCB 180] results in increased expression of PADI4 mRNA (PMID 25510870)
- [2,4,4'-trichlorobiphenyl co-treated with the compound co-treated with 2,4,5,2',5'-pentachlorobiphenyl co-treated with 2,2',3',4,4',5-hexachlorobiphenyl co-treated with 2,4,5,2',4',5'-hexachlorobiphenyl co-treated with PCB 180] results in decreased expression of PADI6 mRNA (PMID 25510870)
- [2,4,4'-trichlorobiphenyl co-treated with the compound co-treated with 2,4,5,2',5'-pentachlorobiphenyl co-treated with 2,2',3',4,4',5-hexachlorobiphenyl co-treated with 2,4,5,2',4',5'-hexachlorobiphenyl co-treated with PCB 180] results in increased expression of PALB2 mRNA (PMID 25510870)
- [2,4,4'-trichlorobiphenyl co-treated with the compound co-treated with 2,4,5,2',5'-pentachlorobiphenyl co-treated with 2,2',3',4,4',5-hexachlorobiphenyl co-treated with 2,4,5,2',4',5'-hexachlorobiphenyl co-treated with PCB 180] results in increased expression of PAPLN mRNA (PMID 25510870)
- [2,4,4'-trichlorobiphenyl co-treated with the compound co-treated with 2,4,5,2',5'-pentachlorobiphenyl co-treated with 2,2',3',4,4',5-hexachlorobiphenyl co-treated with 2,4,5,2',4',5'-hexachlorobiphenyl co-treated with PCB 180] results in decreased expression of PAQR9 mRNA (PMID 25510870)
- [2,4,4'-trichlorobiphenyl co-treated with the compound co-treated with 2,4,5,2',5'-pentachlorobiphenyl co-treated with 2,2',3',4,4',5-hexachlorobiphenyl co-treated with 2,4,5,2',4',5'-hexachlorobiphenyl co-treated with PCB 180] results in increased expression of PARP14 mRNA (PMID 25510870)
- [2,4,4'-trichlorobiphenyl co-treated with the compound co-treated with 2,4,5,2',5'-pentachlorobiphenyl co-treated with 2,2',3',4,4',5-hexachlorobiphenyl co-treated with 2,4,5,2',4',5'-hexachlorobiphenyl co-treated with PCB 180] results in increased expression of PARPBP mRNA (PMID 25510870)
- [2,4,4'-trichlorobiphenyl co-treated with the compound co-treated with 2,4,5,2',5'-pentachlorobiphenyl co-treated with 2,2',3',4,4',5-hexachlorobiphenyl co-treated with 2,4,5,2',4',5'-hexachlorobiphenyl co-treated with PCB 180] results in decreased expression of PARVA mRNA (PMID 25510870)
- [2,4,4'-trichlorobiphenyl co-treated with the compound co-treated with 2,4,5,2',5'-pentachlorobiphenyl co-treated with 2,2',3',4,4',5-hexachlorobiphenyl co-treated with 2,4,5,2',4',5'-hexachlorobiphenyl co-treated with PCB 180] results in increased expression of PASK mRNA (PMID 25510870)
- [2,4,4'-trichlorobiphenyl co-treated with the compound co-treated with 2,4,5,2',5'-pentachlorobiphenyl co-treated with 2,2',3',4,4',5-hexachlorobiphenyl co-treated with 2,4,5,2',4',5'-hexachlorobiphenyl co-treated with PCB 180] results in increased expression of PBK mRNA (PMID 25510870)
- [2,4,4'-trichlorobiphenyl co-treated with the compound co-treated with 2,4,5,2',5'-pentachlorobiphenyl co-treated with 2,2',3',4,4',5-hexachlorobiphenyl co-treated with 2,4,5,2',4',5'-hexachlorobiphenyl co-treated with PCB 180] results in increased expression of PBRM1 mRNA (PMID 25510870)
- [2,4,4'-trichlorobiphenyl co-treated with the compound co-treated with 2,4,5,2',5'-pentachlorobiphenyl co-treated with 2,2',3',4,4',5-hexachlorobiphenyl co-treated with 2,4,5,2',4',5'-hexachlorobiphenyl co-treated with PCB 180] results in decreased expression of PBX1 mRNA (PMID 25510870)
- [2,4,4'-trichlorobiphenyl co-treated with the compound co-treated with 2,4,5,2',5'-pentachlorobiphenyl co-treated with 2,2',3',4,4',5-hexachlorobiphenyl co-treated with 2,4,5,2',4',5'-hexachlorobiphenyl co-treated with PCB 180] results in decreased expression of PCDH11X mRNA (PMID 25510870)
- [2,4,4'-trichlorobiphenyl co-treated with the compound co-treated with 2,4,5,2',5'-pentachlorobiphenyl co-treated with 2,2',3',4,4',5-hexachlorobiphenyl co-treated with 2,4,5,2',4',5'-hexachlorobiphenyl co-treated with PCB 180] results in decreased expression of PCDH9 mRNA (PMID 25510870)
- [2,4,4'-trichlorobiphenyl co-treated with the compound co-treated with 2,4,5,2',5'-pentachlorobiphenyl co-treated with 2,2',3',4,4',5-hexachlorobiphenyl co-treated with 2,4,5,2',4',5'-hexachlorobiphenyl co-treated with PCB 180] results in increased expression of PCDHA8 mRNA (PMID 25510870)
- [2,4,4'-trichlorobiphenyl co-treated with the compound co-treated with 2,4,5,2',5'-pentachlorobiphenyl co-treated with 2,2',3',4,4',5-hexachlorobiphenyl co-treated with 2,4,5,2',4',5'-hexachlorobiphenyl co-treated with PCB 180] results in increased expression of PCDHB16 mRNA (PMID 25510870)
- [2,4,4'-trichlorobiphenyl co-treated with the compound co-treated with 2,4,5,2',5'-pentachlorobiphenyl co-treated with 2,2',3',4,4',5-hexachlorobiphenyl co-treated with 2,4,5,2',4',5'-hexachlorobiphenyl co-treated with PCB 180] results in increased expression of PCDHB17 mRNA (PMID 25510870)
- [2,4,4'-trichlorobiphenyl co-treated with the compound co-treated with 2,4,5,2',5'-pentachlorobiphenyl co-treated with 2,2',3',4,4',5-hexachlorobiphenyl co-treated with 2,4,5,2',4',5'-hexachlorobiphenyl co-treated with PCB 180] results in increased expression of PCDHB21 mRNA (PMID 25510870)
- [2,4,4'-trichlorobiphenyl co-treated with the compound co-treated with 2,4,5,2',5'-pentachlorobiphenyl co-treated with 2,2',3',4,4',5-hexachlorobiphenyl co-treated with 2,4,5,2',4',5'-hexachlorobiphenyl co-treated with PCB 180] results in decreased expression of PCNP mRNA (PMID 25510870)
- [2,4,4'-trichlorobiphenyl co-treated with the compound co-treated with 2,4,5,2',5'-pentachlorobiphenyl co-treated with 2,2',3',4,4',5-hexachlorobiphenyl co-treated with 2,4,5,2',4',5'-hexachlorobiphenyl co-treated with PCB 180] results in decreased expression of PCP2 mRNA (PMID 25510870)
- [2,4,4'-trichlorobiphenyl co-treated with the compound co-treated with 2,4,5,2',5'-pentachlorobiphenyl co-treated with 2,2',3',4,4',5-hexachlorobiphenyl co-treated with 2,4,5,2',4',5'-hexachlorobiphenyl co-treated with PCB 180] results in decreased expression of PCSK1N mRNA (PMID 25510870)
- [2,4,4'-trichlorobiphenyl co-treated with the compound co-treated with 2,4,5,2',5'-pentachlorobiphenyl co-treated with 2,2',3',4,4',5-hexachlorobiphenyl co-treated with 2,4,5,2',4',5'-hexachlorobiphenyl co-treated with PCB 180] results in increased expression of PCSK9 mRNA (PMID 25510870)
- [2,4,4'-trichlorobiphenyl co-treated with the compound co-treated with 2,4,5,2',5'-pentachlorobiphenyl co-treated with 2,2',3',4,4',5-hexachlorobiphenyl co-treated with 2,4,5,2',4',5'-hexachlorobiphenyl co-treated with PCB 180] results in increased expression of PDE1C mRNA (PMID 25510870)
- [2,4,4'-trichlorobiphenyl co-treated with the compound co-treated with 2,4,5,2',5'-pentachlorobiphenyl co-treated with 2,2',3',4,4',5-hexachlorobiphenyl co-treated with 2,4,5,2',4',5'-hexachlorobiphenyl co-treated with PCB 180] results in decreased expression of PDE4B mRNA (PMID 25510870)
- [2,4,4'-trichlorobiphenyl co-treated with the compound co-treated with 2,4,5,2',5'-pentachlorobiphenyl co-treated with 2,2',3',4,4',5-hexachlorobiphenyl co-treated with 2,4,5,2',4',5'-hexachlorobiphenyl co-treated with PCB 180] results in increased expression of PDE4DIP mRNA (PMID 25510870)
- [2,4,4'-trichlorobiphenyl co-treated with the compound co-treated with 2,4,5,2',5'-pentachlorobiphenyl co-treated with 2,2',3',4,4',5-hexachlorobiphenyl co-treated with 2,4,5,2',4',5'-hexachlorobiphenyl co-treated with PCB 180] results in increased expression of PDE5A mRNA (PMID 25510870)
- [2,4,4'-trichlorobiphenyl co-treated with the compound co-treated with 2,4,5,2',5'-pentachlorobiphenyl co-treated with 2,2',3',4,4',5-hexachlorobiphenyl co-treated with 2,4,5,2',4',5'-hexachlorobiphenyl co-treated with PCB 180] results in decreased expression of PDE6H mRNA (PMID 25510870)
- [2,4,4'-trichlorobiphenyl co-treated with the compound co-treated with 2,4,5,2',5'-pentachlorobiphenyl co-treated with 2,2',3',4,4',5-hexachlorobiphenyl co-treated with 2,4,5,2',4',5'-hexachlorobiphenyl co-treated with PCB 180] results in increased expression of PDE7A mRNA (PMID 25510870)
- [2,4,4'-trichlorobiphenyl co-treated with the compound co-treated with 2,4,5,2',5'-pentachlorobiphenyl co-treated with 2,2',3',4,4',5-hexachlorobiphenyl co-treated with 2,4,5,2',4',5'-hexachlorobiphenyl co-treated with PCB 180] results in decreased expression of PDE7B mRNA (PMID 25510870)
- [2,4,4'-trichlorobiphenyl co-treated with the compound co-treated with 2,4,5,2',5'-pentachlorobiphenyl co-treated with 2,2',3',4,4',5-hexachlorobiphenyl co-treated with 2,4,5,2',4',5'-hexachlorobiphenyl co-treated with PCB 180] results in increased expression of PDGFRA mRNA (PMID 25510870)
- [2,4,4'-trichlorobiphenyl co-treated with the compound co-treated with 2,4,5,2',5'-pentachlorobiphenyl co-treated with 2,2',3',4,4',5-hexachlorobiphenyl co-treated with 2,4,5,2',4',5'-hexachlorobiphenyl co-treated with PCB 180] results in decreased expression of PDLIM2 mRNA (PMID 25510870)
- [2,4,4'-trichlorobiphenyl co-treated with the compound co-treated with 2,4,5,2',5'-pentachlorobiphenyl co-treated with 2,2',3',4,4',5-hexachlorobiphenyl co-treated with 2,4,5,2',4',5'-hexachlorobiphenyl co-treated with PCB 180] results in decreased expression of PDP2 mRNA (PMID 25510870)
- [2,4,4'-trichlorobiphenyl co-treated with the compound co-treated with 2,4,5,2',5'-pentachlorobiphenyl co-treated with 2,2',3',4,4',5-hexachlorobiphenyl co-treated with 2,4,5,2',4',5'-hexachlorobiphenyl co-treated with PCB 180] results in decreased expression of PDXK mRNA (PMID 25510870)
- [2,4,4'-trichlorobiphenyl co-treated with the compound co-treated with 2,4,5,2',5'-pentachlorobiphenyl co-treated with 2,2',3',4,4',5-hexachlorobiphenyl co-treated with 2,4,5,2',4',5'-hexachlorobiphenyl co-treated with PCB 180] results in decreased expression of PDZD9 mRNA (PMID 25510870)
- [2,4,4'-trichlorobiphenyl co-treated with the compound co-treated with 2,4,5,2',5'-pentachlorobiphenyl co-treated with 2,2',3',4,4',5-hexachlorobiphenyl co-treated with 2,4,5,2',4',5'-hexachlorobiphenyl co-treated with PCB 180] results in decreased expression of PENK mRNA (PMID 25510870)
- [2,4,4'-trichlorobiphenyl co-treated with the compound co-treated with 2,4,5,2',5'-pentachlorobiphenyl co-treated with 2,2',3',4,4',5-hexachlorobiphenyl co-treated with 2,4,5,2',4',5'-hexachlorobiphenyl co-treated with PCB 180] results in decreased expression of PEX5L mRNA (PMID 25510870)
- [2,4,4'-trichlorobiphenyl co-treated with the compound co-treated with 2,4,5,2',5'-pentachlorobiphenyl co-treated with 2,2',3',4,4',5-hexachlorobiphenyl co-treated with 2,4,5,2',4',5'-hexachlorobiphenyl co-treated with PCB 180] results in decreased expression of PFDN5 mRNA (PMID 25510870)
- [2,4,4'-trichlorobiphenyl co-treated with the compound co-treated with 2,4,5,2',5'-pentachlorobiphenyl co-treated with 2,2',3',4,4',5-hexachlorobiphenyl co-treated with 2,4,5,2',4',5'-hexachlorobiphenyl co-treated with PCB 180] results in increased expression of PFKFB1 mRNA (PMID 25510870)
- [2,4,4'-trichlorobiphenyl co-treated with the compound co-treated with 2,4,5,2',5'-pentachlorobiphenyl co-treated with 2,2',3',4,4',5-hexachlorobiphenyl co-treated with 2,4,5,2',4',5'-hexachlorobiphenyl co-treated with PCB 180] results in decreased expression of PFKP mRNA (PMID 25510870)
- [2,4,4'-trichlorobiphenyl co-treated with the compound co-treated with 2,4,5,2',5'-pentachlorobiphenyl co-treated with 2,2',3',4,4',5-hexachlorobiphenyl co-treated with 2,4,5,2',4',5'-hexachlorobiphenyl co-treated with PCB 180] results in decreased expression of PGC mRNA (PMID 25510870)
- [2,4,4'-trichlorobiphenyl co-treated with the compound co-treated with 2,4,5,2',5'-pentachlorobiphenyl co-treated with 2,2',3',4,4',5-hexachlorobiphenyl co-treated with 2,4,5,2',4',5'-hexachlorobiphenyl co-treated with PCB 180] results in decreased expression of PGR mRNA (PMID 25510870)
- [2,4,4'-trichlorobiphenyl co-treated with the compound co-treated with 2,4,5,2',5'-pentachlorobiphenyl co-treated with 2,2',3',4,4',5-hexachlorobiphenyl co-treated with 2,4,5,2',4',5'-hexachlorobiphenyl co-treated with PCB 180] results in increased expression of PHF20L1 mRNA (PMID 25510870)
- [2,4,4'-trichlorobiphenyl co-treated with the compound co-treated with 2,4,5,2',5'-pentachlorobiphenyl co-treated with 2,2',3',4,4',5-hexachlorobiphenyl co-treated with 2,4,5,2',4',5'-hexachlorobiphenyl co-treated with PCB 180] results in increased expression of PHF6 mRNA (PMID 25510870)
- [2,4,4'-trichlorobiphenyl co-treated with the compound co-treated with 2,4,5,2',5'-pentachlorobiphenyl co-treated with 2,2',3',4,4',5-hexachlorobiphenyl co-treated with 2,4,5,2',4',5'-hexachlorobiphenyl co-treated with PCB 180] results in increased expression of PHIP mRNA (PMID 25510870)
- [2,4,4'-trichlorobiphenyl co-treated with the compound co-treated with 2,4,5,2',5'-pentachlorobiphenyl co-treated with 2,2',3',4,4',5-hexachlorobiphenyl co-treated with 2,4,5,2',4',5'-hexachlorobiphenyl co-treated with PCB 180] results in decreased expression of PHLDB3 mRNA (PMID 25510870)
- [2,4,4'-trichlorobiphenyl co-treated with the compound co-treated with 2,4,5,2',5'-pentachlorobiphenyl co-treated with 2,2',3',4,4',5-hexachlorobiphenyl co-treated with 2,4,5,2',4',5'-hexachlorobiphenyl co-treated with PCB 180] results in increased expression of PHXR4 mRNA (PMID 25510870)
- [2,4,4'-trichlorobiphenyl co-treated with the compound co-treated with 2,4,5,2',5'-pentachlorobiphenyl co-treated with 2,2',3',4,4',5-hexachlorobiphenyl co-treated with 2,4,5,2',4',5'-hexachlorobiphenyl co-treated with PCB 180] results in decreased expression of PHYHIP mRNA (PMID 25510870)
- [2,4,4'-trichlorobiphenyl co-treated with the compound co-treated with 2,4,5,2',5'-pentachlorobiphenyl co-treated with 2,2',3',4,4',5-hexachlorobiphenyl co-treated with 2,4,5,2',4',5'-hexachlorobiphenyl co-treated with PCB 180] results in increased expression of PIDD1 mRNA (PMID 25510870)
- [2,4,4'-trichlorobiphenyl co-treated with the compound co-treated with 2,4,5,2',5'-pentachlorobiphenyl co-treated with 2,2',3',4,4',5-hexachlorobiphenyl co-treated with 2,4,5,2',4',5'-hexachlorobiphenyl co-treated with PCB 180] results in increased expression of PIK3CG mRNA (PMID 25510870)
- [2,4,4'-trichlorobiphenyl co-treated with the compound co-treated with 2,4,5,2',5'-pentachlorobiphenyl co-treated with 2,2',3',4,4',5-hexachlorobiphenyl co-treated with 2,4,5,2',4',5'-hexachlorobiphenyl co-treated with PCB 180] results in decreased expression of PILRB2 mRNA (PMID 25510870)
- [2,4,4'-trichlorobiphenyl co-treated with the compound co-treated with 2,4,5,2',5'-pentachlorobiphenyl co-treated with 2,2',3',4,4',5-hexachlorobiphenyl co-treated with 2,4,5,2',4',5'-hexachlorobiphenyl co-treated with PCB 180] results in increased expression of PIMREG mRNA (PMID 25510870)
- [2,4,4'-trichlorobiphenyl co-treated with the compound co-treated with 2,4,5,2',5'-pentachlorobiphenyl co-treated with 2,2',3',4,4',5-hexachlorobiphenyl co-treated with 2,4,5,2',4',5'-hexachlorobiphenyl co-treated with PCB 180] results in decreased expression of PIP5K1C mRNA (PMID 25510870)
- [2,4,4'-trichlorobiphenyl co-treated with the compound co-treated with 2,4,5,2',5'-pentachlorobiphenyl co-treated with 2,2',3',4,4',5-hexachlorobiphenyl co-treated with 2,4,5,2',4',5'-hexachlorobiphenyl co-treated with PCB 180] results in increased expression of PIRA7 mRNA (PMID 25510870)
- [2,4,4'-trichlorobiphenyl co-treated with the compound co-treated with 2,4,5,2',5'-pentachlorobiphenyl co-treated with 2,2',3',4,4',5-hexachlorobiphenyl co-treated with 2,4,5,2',4',5'-hexachlorobiphenyl co-treated with PCB 180] results in decreased expression of PITPNM1 mRNA (PMID 25510870)
- [2,4,4'-trichlorobiphenyl co-treated with the compound co-treated with 2,4,5,2',5'-pentachlorobiphenyl co-treated with 2,2',3',4,4',5-hexachlorobiphenyl co-treated with 2,4,5,2',4',5'-hexachlorobiphenyl co-treated with PCB 180] results in increased expression of PJVK mRNA (PMID 25510870)
- [2,4,4'-trichlorobiphenyl co-treated with the compound co-treated with 2,4,5,2',5'-pentachlorobiphenyl co-treated with 2,2',3',4,4',5-hexachlorobiphenyl co-treated with 2,4,5,2',4',5'-hexachlorobiphenyl co-treated with PCB 180] results in decreased expression of PLA2G2E mRNA (PMID 25510870)
- [2,4,4'-trichlorobiphenyl co-treated with the compound co-treated with 2,4,5,2',5'-pentachlorobiphenyl co-treated with 2,2',3',4,4',5-hexachlorobiphenyl co-treated with 2,4,5,2',4',5'-hexachlorobiphenyl co-treated with PCB 180] results in increased expression of PLAGL1 mRNA (PMID 25510870)
- [2,4,4'-trichlorobiphenyl co-treated with the compound co-treated with 2,4,5,2',5'-pentachlorobiphenyl co-treated with 2,2',3',4,4',5-hexachlorobiphenyl co-treated with 2,4,5,2',4',5'-hexachlorobiphenyl co-treated with PCB 180] results in decreased expression of PLCB4 mRNA (PMID 25510870)
- [2,4,4'-trichlorobiphenyl co-treated with the compound co-treated with 2,4,5,2',5'-pentachlorobiphenyl co-treated with 2,2',3',4,4',5-hexachlorobiphenyl co-treated with 2,4,5,2',4',5'-hexachlorobiphenyl co-treated with PCB 180] results in decreased expression of PLCD3 mRNA (PMID 25510870)
- [2,4,4'-trichlorobiphenyl co-treated with the compound co-treated with 2,4,5,2',5'-pentachlorobiphenyl co-treated with 2,2',3',4,4',5-hexachlorobiphenyl co-treated with 2,4,5,2',4',5'-hexachlorobiphenyl co-treated with PCB 180] results in increased expression of PLCG1 mRNA (PMID 25510870)
- [2,4,4'-trichlorobiphenyl co-treated with the compound co-treated with 2,4,5,2',5'-pentachlorobiphenyl co-treated with 2,2',3',4,4',5-hexachlorobiphenyl co-treated with 2,4,5,2',4',5'-hexachlorobiphenyl co-treated with PCB 180] results in decreased expression of PLCH2 mRNA (PMID 25510870)
- [2,4,4'-trichlorobiphenyl co-treated with the compound co-treated with 2,4,5,2',5'-pentachlorobiphenyl co-treated with 2,2',3',4,4',5-hexachlorobiphenyl co-treated with 2,4,5,2',4',5'-hexachlorobiphenyl co-treated with PCB 180] results in decreased expression of PLCXD3 mRNA (PMID 25510870)
- [2,4,4'-trichlorobiphenyl co-treated with the compound co-treated with 2,4,5,2',5'-pentachlorobiphenyl co-treated with 2,2',3',4,4',5-hexachlorobiphenyl co-treated with 2,4,5,2',4',5'-hexachlorobiphenyl co-treated with PCB 180] results in decreased expression of PLEKHA1 mRNA (PMID 25510870)
- [2,4,4'-trichlorobiphenyl co-treated with the compound co-treated with 2,4,5,2',5'-pentachlorobiphenyl co-treated with 2,2',3',4,4',5-hexachlorobiphenyl co-treated with 2,4,5,2',4',5'-hexachlorobiphenyl co-treated with PCB 180] results in increased expression of PLEKHA6 mRNA (PMID 25510870)
- [2,4,4'-trichlorobiphenyl co-treated with the compound co-treated with 2,4,5,2',5'-pentachlorobiphenyl co-treated with 2,2',3',4,4',5-hexachlorobiphenyl co-treated with 2,4,5,2',4',5'-hexachlorobiphenyl co-treated with PCB 180] results in decreased expression of PLEKHB1 mRNA (PMID 25510870)
- [2,4,4'-trichlorobiphenyl co-treated with the compound co-treated with 2,4,5,2',5'-pentachlorobiphenyl co-treated with 2,2',3',4,4',5-hexachlorobiphenyl co-treated with 2,4,5,2',4',5'-hexachlorobiphenyl co-treated with PCB 180] results in decreased expression of PLEKHD1 mRNA (PMID 25510870)
- [2,4,4'-trichlorobiphenyl co-treated with the compound co-treated with 2,4,5,2',5'-pentachlorobiphenyl co-treated with 2,2',3',4,4',5-hexachlorobiphenyl co-treated with 2,4,5,2',4',5'-hexachlorobiphenyl co-treated with PCB 180] results in decreased expression of PLEKHG6 mRNA (PMID 25510870)
- [2,4,4'-trichlorobiphenyl co-treated with the compound co-treated with 2,4,5,2',5'-pentachlorobiphenyl co-treated with 2,2',3',4,4',5-hexachlorobiphenyl co-treated with 2,4,5,2',4',5'-hexachlorobiphenyl co-treated with PCB 180] results in increased expression of PLK1 mRNA (PMID 25510870)
- [2,4,4'-trichlorobiphenyl co-treated with the compound co-treated with 2,4,5,2',5'-pentachlorobiphenyl co-treated with 2,2',3',4,4',5-hexachlorobiphenyl co-treated with 2,4,5,2',4',5'-hexachlorobiphenyl co-treated with PCB 180] results in decreased expression of PLN mRNA (PMID 25510870)
- [2,4,4'-trichlorobiphenyl co-treated with the compound co-treated with 2,4,5,2',5'-pentachlorobiphenyl co-treated with 2,2',3',4,4',5-hexachlorobiphenyl co-treated with 2,4,5,2',4',5'-hexachlorobiphenyl co-treated with PCB 180] results in increased expression of PLPBP mRNA (PMID 25510870)
- [2,4,4'-trichlorobiphenyl co-treated with the compound co-treated with 2,4,5,2',5'-pentachlorobiphenyl co-treated with 2,2',3',4,4',5-hexachlorobiphenyl co-treated with 2,4,5,2',4',5'-hexachlorobiphenyl co-treated with PCB 180] results in increased expression of PLPPR1 mRNA (PMID 25510870)
- [2,4,4'-trichlorobiphenyl co-treated with the compound co-treated with 2,4,5,2',5'-pentachlorobiphenyl co-treated with 2,2',3',4,4',5-hexachlorobiphenyl co-treated with 2,4,5,2',4',5'-hexachlorobiphenyl co-treated with PCB 180] results in increased expression of PLPPR3 mRNA (PMID 25510870)
- [2,4,4'-trichlorobiphenyl co-treated with the compound co-treated with 2,4,5,2',5'-pentachlorobiphenyl co-treated with 2,2',3',4,4',5-hexachlorobiphenyl co-treated with 2,4,5,2',4',5'-hexachlorobiphenyl co-treated with PCB 180] results in increased expression of PLXNA2 mRNA (PMID 25510870)
- [2,4,4'-trichlorobiphenyl co-treated with the compound co-treated with 2,4,5,2',5'-pentachlorobiphenyl co-treated with 2,2',3',4,4',5-hexachlorobiphenyl co-treated with 2,4,5,2',4',5'-hexachlorobiphenyl co-treated with PCB 180] results in increased expression of PLXNA3 mRNA (PMID 25510870)
- [2,4,4'-trichlorobiphenyl co-treated with the compound co-treated with 2,4,5,2',5'-pentachlorobiphenyl co-treated with 2,2',3',4,4',5-hexachlorobiphenyl co-treated with 2,4,5,2',4',5'-hexachlorobiphenyl co-treated with PCB 180] results in decreased expression of PLXNA4OS1 mRNA (PMID 25510870)
- [2,4,4'-trichlorobiphenyl co-treated with the compound co-treated with 2,4,5,2',5'-pentachlorobiphenyl co-treated with 2,2',3',4,4',5-hexachlorobiphenyl co-treated with 2,4,5,2',4',5'-hexachlorobiphenyl co-treated with PCB 180] results in increased expression of PLXNC1 mRNA (PMID 25510870)
- [2,4,4'-trichlorobiphenyl co-treated with the compound co-treated with 2,4,5,2',5'-pentachlorobiphenyl co-treated with 2,2',3',4,4',5-hexachlorobiphenyl co-treated with 2,4,5,2',4',5'-hexachlorobiphenyl co-treated with PCB 180] results in decreased expression of PNCK mRNA (PMID 25510870)
- [2,4,4'-trichlorobiphenyl co-treated with the compound co-treated with 2,4,5,2',5'-pentachlorobiphenyl co-treated with 2,2',3',4,4',5-hexachlorobiphenyl co-treated with 2,4,5,2',4',5'-hexachlorobiphenyl co-treated with PCB 180] results in increased expression of PNISR mRNA (PMID 25510870)
- [2,4,4'-trichlorobiphenyl co-treated with the compound co-treated with 2,4,5,2',5'-pentachlorobiphenyl co-treated with 2,2',3',4,4',5-hexachlorobiphenyl co-treated with 2,4,5,2',4',5'-hexachlorobiphenyl co-treated with PCB 180] results in increased expression of PNLIP mRNA (PMID 25510870)
- [2,4,4'-trichlorobiphenyl co-treated with the compound co-treated with 2,4,5,2',5'-pentachlorobiphenyl co-treated with 2,2',3',4,4',5-hexachlorobiphenyl co-treated with 2,4,5,2',4',5'-hexachlorobiphenyl co-treated with PCB 180] results in decreased expression of PNPLA5 mRNA (PMID 25510870)
- [2,4,4'-trichlorobiphenyl co-treated with the compound co-treated with 2,4,5,2',5'-pentachlorobiphenyl co-treated with 2,2',3',4,4',5-hexachlorobiphenyl co-treated with 2,4,5,2',4',5'-hexachlorobiphenyl co-treated with PCB 180] results in increased expression of POLA1 mRNA (PMID 25510870)
- [2,4,4'-trichlorobiphenyl co-treated with the compound co-treated with 2,4,5,2',5'-pentachlorobiphenyl co-treated with 2,2',3',4,4',5-hexachlorobiphenyl co-treated with 2,4,5,2',4',5'-hexachlorobiphenyl co-treated with PCB 180] results in increased expression of POLA2 mRNA (PMID 25510870)
- [2,4,4'-trichlorobiphenyl co-treated with the compound co-treated with 2,4,5,2',5'-pentachlorobiphenyl co-treated with 2,2',3',4,4',5-hexachlorobiphenyl co-treated with 2,4,5,2',4',5'-hexachlorobiphenyl co-treated with PCB 180] results in increased expression of POLE mRNA (PMID 25510870)
- [2,4,4'-trichlorobiphenyl co-treated with the compound co-treated with 2,4,5,2',5'-pentachlorobiphenyl co-treated with 2,2',3',4,4',5-hexachlorobiphenyl co-treated with 2,4,5,2',4',5'-hexachlorobiphenyl co-treated with PCB 180] results in increased expression of POLE2 mRNA (PMID 25510870)
- [2,4,4'-trichlorobiphenyl co-treated with the compound co-treated with 2,4,5,2',5'-pentachlorobiphenyl co-treated with 2,2',3',4,4',5-hexachlorobiphenyl co-treated with 2,4,5,2',4',5'-hexachlorobiphenyl co-treated with PCB 180] results in increased expression of POLQ mRNA (PMID 25510870)
- [2,4,4'-trichlorobiphenyl co-treated with the compound co-treated with 2,4,5,2',5'-pentachlorobiphenyl co-treated with 2,2',3',4,4',5-hexachlorobiphenyl co-treated with 2,4,5,2',4',5'-hexachlorobiphenyl co-treated with PCB 180] results in increased expression of POLR1A mRNA (PMID 25510870)
- [2,4,4'-trichlorobiphenyl co-treated with the compound co-treated with 2,4,5,2',5'-pentachlorobiphenyl co-treated with 2,2',3',4,4',5-hexachlorobiphenyl co-treated with 2,4,5,2',4',5'-hexachlorobiphenyl co-treated with PCB 180] results in decreased expression of POM121L2 mRNA (PMID 25510870)
- [2,4,4'-trichlorobiphenyl co-treated with the compound co-treated with 2,4,5,2',5'-pentachlorobiphenyl co-treated with 2,2',3',4,4',5-hexachlorobiphenyl co-treated with 2,4,5,2',4',5'-hexachlorobiphenyl co-treated with PCB 180] results in increased expression of POPDC1 mRNA (PMID 25510870)
- [2,4,4'-trichlorobiphenyl co-treated with the compound co-treated with 2,4,5,2',5'-pentachlorobiphenyl co-treated with 2,2',3',4,4',5-hexachlorobiphenyl co-treated with 2,4,5,2',4',5'-hexachlorobiphenyl co-treated with PCB 180] results in increased expression of POPDC3 mRNA (PMID 25510870)
- [2,4,4'-trichlorobiphenyl co-treated with the compound co-treated with 2,4,5,2',5'-pentachlorobiphenyl co-treated with 2,2',3',4,4',5-hexachlorobiphenyl co-treated with 2,4,5,2',4',5'-hexachlorobiphenyl co-treated with PCB 180] results in increased expression of POU5F2 mRNA (PMID 25510870)
- [2,4,4'-trichlorobiphenyl co-treated with the compound co-treated with 2,4,5,2',5'-pentachlorobiphenyl co-treated with 2,2',3',4,4',5-hexachlorobiphenyl co-treated with 2,4,5,2',4',5'-hexachlorobiphenyl co-treated with PCB 180] results in decreased expression of PPFIA3 mRNA (PMID 25510870)
- [2,4,4'-trichlorobiphenyl co-treated with the compound co-treated with 2,4,5,2',5'-pentachlorobiphenyl co-treated with 2,2',3',4,4',5-hexachlorobiphenyl co-treated with 2,4,5,2',4',5'-hexachlorobiphenyl co-treated with PCB 180] results in decreased expression of PPFIA4 mRNA (PMID 25510870)
- [2,4,4'-trichlorobiphenyl co-treated with the compound co-treated with 2,4,5,2',5'-pentachlorobiphenyl co-treated with 2,2',3',4,4',5-hexachlorobiphenyl co-treated with 2,4,5,2',4',5'-hexachlorobiphenyl co-treated with PCB 180] results in increased expression of PPM1E mRNA (PMID 25510870)
- [2,4,4'-trichlorobiphenyl co-treated with the compound co-treated with 2,4,5,2',5'-pentachlorobiphenyl co-treated with 2,2',3',4,4',5-hexachlorobiphenyl co-treated with 2,4,5,2',4',5'-hexachlorobiphenyl co-treated with PCB 180] results in decreased expression of PPM1J mRNA (PMID 25510870)
- [2,4,4'-trichlorobiphenyl co-treated with the compound co-treated with 2,4,5,2',5'-pentachlorobiphenyl co-treated with 2,2',3',4,4',5-hexachlorobiphenyl co-treated with 2,4,5,2',4',5'-hexachlorobiphenyl co-treated with PCB 180] results in increased expression of PPNR mRNA (PMID 25510870)
- [2,4,4'-trichlorobiphenyl co-treated with the compound co-treated with 2,4,5,2',5'-pentachlorobiphenyl co-treated with 2,2',3',4,4',5-hexachlorobiphenyl co-treated with 2,4,5,2',4',5'-hexachlorobiphenyl co-treated with PCB 180] results in decreased expression of PPP1R1B mRNA (PMID 25510870)
- [2,4,4'-trichlorobiphenyl co-treated with the compound co-treated with 2,4,5,2',5'-pentachlorobiphenyl co-treated with 2,2',3',4,4',5-hexachlorobiphenyl co-treated with 2,4,5,2',4',5'-hexachlorobiphenyl co-treated with PCB 180] results in decreased expression of PPP1R1C mRNA (PMID 25510870)
- [2,4,4'-trichlorobiphenyl co-treated with the compound co-treated with 2,4,5,2',5'-pentachlorobiphenyl co-treated with 2,2',3',4,4',5-hexachlorobiphenyl co-treated with 2,4,5,2',4',5'-hexachlorobiphenyl co-treated with PCB 180] results in decreased expression of PPP1R3A mRNA (PMID 25510870)
- [2,4,4'-trichlorobiphenyl co-treated with the compound co-treated with 2,4,5,2',5'-pentachlorobiphenyl co-treated with 2,2',3',4,4',5-hexachlorobiphenyl co-treated with 2,4,5,2',4',5'-hexachlorobiphenyl co-treated with PCB 180] results in increased expression of PPP2R2B mRNA (PMID 25510870)

Compound: 2,5,2',5'-tetrachlorobiphenyl (MeSH C009407)
